Reaction: ATP + ATOS-MONOMER = ADP + PHOSPHO-ATOS
Not balanced or not checked.

The same reaction in each source database:
- ModelSEED: ATP + ATOS-MONOMER = ADP + PHOSPHO-ATOS

Names: RXN0-6502.c

Source identifiers: ModelSEED rxn28763
MetaNetX MNXR178501
